RHEA:23504: adenosylcobinamide hydrolase

Enzyme classification: EC 3.5.1.90, adenosylcobinamide hydrolase
Equation: adenosylcob(III)inamide + H2O = (R)-1-aminopropan-2-ol + adenosylcob(III)yrate
Left side:
- adenosylcob(III)inamide [adenosylcobinamide]: CHEBI:2480; formula C58H84CoN16O11, charge 1; SMILES CC1=C2N3[C@H]([C@H](CC(N)=O)[C@@]2(C)CCC(=O)NC[C@@H](C)O)[C@]2(C)[N+]4=C(C(C)=C5[N+]6=C(C=C7[N+](=C1[C@@H](CCC(N)=O)C7(C)C)[Co-2]364C[C@H]1O[C@@H](n3cnc4c(N)ncnc43)[C@H](O)[C@@H]1O)[C@@H](CCC(N)=O)[C@]5(C)CC(N)=O)[C@@H](CCC(N)=O)[C@]2(C)CC(N)=O
- H2O [water]: CHEBI:15377; formula H2O, charge 0; SMILES O
Right side:
- (R)-1-aminopropan-2-ol [(2R)-2-hydroxypropylammonium]: CHEBI:42677; formula C3H10NO, charge 1; SMILES C[C@@H](O)C[NH3+]
- adenosylcob(III)yrate [adenosylcobyrate]: CHEBI:58504; formula C55H76CoN15O11, charge 0; SMILES CC1=C2N3[C@H]([C@H](CC(N)=O)[C@@]2(C)CCC(=O)[O-])[C@]2(C)[N+]4=C(C(C)=C5[N+]6=C(C=C7[N+](=C1[C@@H](CCC(N)=O)C7(C)C)[Co-2]364C[C@H]1O[C@@H](n3cnc4c(N)ncnc43)[C@H](O)[C@@H]1O)[C@@H](CCC(N)=O)[C@]5(C)CC(N)=O)[C@@H](CCC(N)=O)[C@]2(C)CC(N)=O
Reaction SMILES (left to right): [H][C@@]12[C@H](CC(N)=O)[C@@](C)(CCC(=O)NC[C@@H](C)O)/C3=C(\C)C4=[N+]5/C(=C\C6=[N+]7/C(=C(C)\C8=[N+](\[C@]1(C)[C@@](C)(CC(N)=O)[C@@H]8CCC(N)=O)[Co-2]57(C[C@H]1O[C@@H](N5/C=N\C7=C5N=CN=C7N)[C@H](O)[C@@H]1O)N32)[C@@](C)(CC(N)=O)[C@@H]6CCC(N)=O)C(C)(C)[C@@H]4CCC(N)=O.[H]O[H]>>C[C@@H](O)C[NH3+].C/C1=C2/N3[C@H]([C@H](CC(N)=O)[C@@]2(C)CCC(=O)[O-])[C@]2(C)/[N+]4=C(C(/C)=C5\[N+]6=C(/C=C7\[N+](=C1[C@@H](CCC(N)=O)C7(C)C)[Co-2]364C[C@H]1O[C@@H](N3/C=N\C4=C3N=CN=C4N)[C@H](O)[C@@H]1O)[C@@H](CCC(N)=O)[C@]5(C)CC(N)=O)\[C@@H](CCC(N)=O)[C@]2(C)CC(N)=O
Status: approved, chemically balanced.
Gene Ontology function: GO:0043756 adenosylcobinamide hydrolase activity
Cross-references: MetaCyc R346-RXN; KEGG R05226

Enzymes curated in Swiss-Prot (2 proteins, 2 organisms):
- Halobacterium salinarum (strain ATCC 700922 / JCM 11081 / NRC-1) (Halobacterium halobium): cbiZ, Adenosylcobinamide amidohydrolase (Q9HPK9)
- Methanosarcina mazei (strain ATCC BAA-159 / DSM 3647 / Goe1 / Go1 / JCM 11833 / OCM 88) (Methanosarcina frisia): cbiZ, Adenosylcobinamide amidohydrolase (Q8Q0G3)

Literature: PMID:14990804
